MNXR131924: ADP-specific glucose/glucosamine kinase

Reaction: GMP + D-glucose 6-phosphate + H(+) = GDP + D-glucose
Mass and charge balanced.
Compounds:
- GMP (MNXM1101285; chebi:58115), C10H12N5O8P, charge -2, SMILES NC1=NC2=C(N=CN2[C@@H]2O[C@H](COP(=O)([O-])[O-])[C@@H](O)[C@H]2O)C(=O)N1
- D-glucose 6-phosphate (MNXM1364111; chebi:61548), C6H11O9P, charge -2, SMILES O=P([O-])([O-])OC[C@H]1OC(O)[C@H](O)[C@@H](O)[C@@H]1O
- H(+) (MNXM1; mnx:PROTON), H, charge 1, SMILES [H+]
- GDP (MNXM1103285; chebi:58189), C10H12N5O11P2, charge -3, SMILES NC1=NC2=C(N=CN2[C@@H]2O[C@H](COP(=O)([O-])OP(=O)([O-])[O-])[C@@H](O)[C@H]2O)C(=O)N1
- D-glucose (MNXM1364061; chebi:4167), C6H12O6, charge 0, SMILES OC[C@H]1OC(O)[C@H](O)[C@@H](O)[C@@H]1O
EC numbers: 2.7.1.147 (ADP-specific glucose/glucosamine kinase)

The same reaction in each source database:
- SABIO-RK 13297: GDP + D-Glucose = GMP + D-Glucose 6-phosphate
